OptFlux repository model iFF708: tRNA synthesis
Organism: an organism that the file does not name
11 reactions.

reaction | equation | compartment | EC | gene rule | PMID
Asparaginyl-tRNA synthetase, mitochondrial | L-aspartate + ATP + transfer RNA -> diphosphate + AMP + L-asparaginyl-tRNA(Asn) | mitochondria | - | - | -
Asparaginyl-tRNA synthetase, cytoplasmic | L-aspartate + ATP + transfer RNA -> diphosphate + L-asparaginyl-tRNA(Asn) + AMP | cytosol | - | - | -
Glutamyl-tRNA synthetase, cytoplasmic | L-glutamate + ATP -> L-glutamyl-tRNA(Glu) + diphosphate + AMP | cytosol | - | - | -
Methionyl-tRNA formyltransferase, mitochondrial | L-methionyl-tRNA(Met) + 10-formyltetrahydrofolate -> tetrahydrofolate + N-formylmethionyl-tRNA(fMet) | mitochondria | - | - | -
Arginyl-tRNA synthetase, mitochondrial | tRNA(Arg) + ATP + L-arginine -> diphosphate + L-arginyl-tRNA(Arg) + AMP | cytosol | - | - | -
Tryptophanyl-tRNA synthetase, mitochondrial | ATP + transfer RNA + L-tryptophan -> diphosphate + AMP + L-tryptophanyl-tRNA(Trp) | mitochondria | - | - | -
Lysyl-tRNA synthetase, cytoplasmic | L-lysine + ATP + tRNA(Lys) -> diphosphate + L-lysyl-tRNA(Lys) + AMP | cytosol | - | - | -
Lysyl-tRNA synthetase, mitochondrial | L-lysine + ATP + tRNA(Lys) -> diphosphate + AMP + L-lysyl-tRNA(Lys) | mitochondria | - | - | -
Glutamyl-tRNA synthetase, mitochondrial | ATP + glutamate -> L-glutamyl-tRNA(Glu) + diphosphate + AMP | mitochondria | - | - | -
Arginyl-tRNA synthetase, cytoplasmic | tRNA(Arg) + ATP + L-arginine -> diphosphate + L-arginyl-tRNA(Arg) + AMP | cytosol | - | - | -
Histidyl-tRNA synthetase, mitochondrial | ATP + tRNA(His) + L-histidine -> L-histidyl-tRNA(His) + diphosphate + AMP | cytosol | - | - | -